ITPRIP
Organism: Homo sapiens
Source: UniProt family, family

Members (3):
ITPRIP, ITPRIPL1, ITPRIPL2